Pathway figure: Schematic representation illustrating the metabolic pathways through which melatonin influences tryptophan metabolism and NAD+ production
Paper: Melatonin promotes embryonic development by enhancing tryptophan metabolism and NAD + synthesis. Guang Yang, et al. BMC Biol. 2026;24(NA). PMC13014840, F13

Caption: A schematic representation illustrating the metabolic pathways through which melatonin influences tryptophan metabolism and NAD+ production. Metabolites indicated in blue experienced downregulation following melatonin treatment, while those highlighted in red underwent upregulation
